Possible Mus musculus genes, matched automatically to the figure's text: oh, H3, ci

Caption: Fully elucidated biosynthetic pathway from THN to napyradiomycin B1 (4) and enzymatic, one-pot total syntheses of napyradiomycins A1 (14) and B1 (4).
Paper: Meroterpenoid natural products from Streptomyces bacteria – the evolution of chemoenzymatic syntheses. Lauren A. M. Murray, et al. Nat Prod Rep. ;37(10):1334-1366. PMC7578067, SF19
Pathway figure: Meroterpenoid natural products from Streptomyces bacteria – the evolution of chemoenzymatic syntheses
